An enzyme

Name of this enzyme: Transferred to 1.14.14.110
EC 1.14.13.140
Class: Oxidoreductases > Acting on paired donors, with incorporation or reduction of molecular oxygen > With NADH or NADPH as one donor, and incorporation of one atom of oxygen into the other donor

[Comment]
Transferred entry: 2-hydroxy-1,4-benzoxazin-3-one monooxygenase. Now EC 1.14.14.110, 2-hydroxy-1,4-benzoxazin-3-one monooxygenase.

[History]
EC 1.14.13.140 created 2012, deleted 2018
